Building bone to reverse osteoporosis and repair fractures
Building bone to reverse osteoporosis and repair fractures. Sundeep Khosla, et al. J Clin Invest. 2008 Feb 1;118(2):421-428. PMC2214701, F3

Wnts bind a receptor complex consisting of LRP5 or LRP6 and one of ten Fz proteins. This prevents phosphorylation of β-catenin by GSK3β and other kinases and its subsequent degradation. Of note, mutating the residues that can be phosphorylated to alanine creates stable, gain-of-function β-catenin proteins. Stabilized β-catenin accumulates and translocates to the nucleus, where it interacts with Tcf7 and related transcription factors (Lef1, Tcf7L1, Tcf7L2) to regulate gene expression. Outside the cell, molecules that sequester either LRP5 (e.g., Dkk1 and sclerostin) or the Wnt ligand (e.g., Sfrp) negatively control the canonical Wnt signaling pathway. Lithium chloride inhibits GSK3β inside the cell. APC, adenomatosis polyposis coli.

Possible Homo sapiens genes, matched automatically to the figure's text: SFRP1, DKK1, LRP6, LRP5, APC, GSK3B, CTNNB1, TCF7
